Reaction: H2O + 2'-Deoxycytidine 3'-phosphate <-> Phosphate + 2'-Deoxycytidine (SABIO-RK)

Escherichia coli: acid phosphatase (EC 3.1.3.2).
  - 2'-Deoxycytidine 3'-phosphate + H2O => 2'-Deoxycytidine + Phosphate; rate law Michaelis-Menten; recombinant; pH 6, 37 °C; kcat/Km(2'-Deoxycytidine 3'-phosphate) 7.7e+07 M^-1 s^-1, kcat 101 s^-1, Km(2'-Deoxycytidine 3'-phosphate) 1.3e-06 M, concentration(unknown compound) 1.42e-08 M